# BCL2L15
Organism: Homo sapiens

Complexes listed under this subunit:
BCL2L15 x3 [PDB; PDB:7ccl, PDB:7ccm]